Automatic matches of the figure's words to Homo sapiens gene names (unchecked): USP9X, USP7, USP1, TRAIP, TRIM21, ARIH1, RNF180, MDM2, TRIM46

Caption: Effect of ubiquitination imbalance on osteosarcoma cells and its clinical application. Aberrant expression of E1, E2, and E3 enzymes within the ubiquitin-proteasome system, as well as deubiquitinases, can disrupt ubiquitination and deubiquitination pathways, contributing to the malignant phenotypes of osteosarcoma cells, including proliferation, invasion, migration, and metastasis. By investigating the impact of these ubiquitin modification dysregulations on osteosarcoma, researchers have made significant strides in evaluating tumor prognosis, overcoming drug resistance, and inhibiting tumor progression. Together, these findings promote the development of osteosarcoma treatment, such as judging the prognosis of osteosarcoma, overcoming drug resistance, and inhibiting tumor occurrence. As illustrated in the figure, corresponding solid and dashed lines at the upstream and downstream of the signaling pathway indicate consistent activation or inhibition, respectively. The red line signifies a distinct process. Upon activation of the signaling pathway, expression or interaction of a downstream ubiquitin ligase is induced, subsequently influencing tumorigenesis. This effect is independent of the illustrated upstream signaling events
Paper: Ubiquitination in osteosarcoma: unveiling the impact on cell biology and therapeutic strategies. Jianlin Shen, et al. Cancer Biol Med. 2024 Oct 15;21(10). PMC11523277, F1
Pathway figure: Effect of ubiquitination imbalance on osteosarcoma cells and its clinical application
